Pathway figure: Complex of distal appendage–associated kinases linked to human disease regulates ciliary trafficking and stability
Paper: A complex of distal appendage–associated kinases linked to human disease regulates ciliary trafficking and stability. Abdelhalim Loukil, et al. Proc Natl Acad Sci U S A. 2021 Apr 20;118(16):e2018740118. PMC8072220, F8
Possible Homo sapiens genes, matched automatically to the figure's text: TTBK2, CSNK2A1, CEP164, SMO, PLEKHO1

Caption: Working model of CSNK2A1 role in cilia homeostasis and function. CSNK2A1 acts as a negative regulator of TTBK2 and SHH signaling. It is differentially enriched at the mother centriole and the distal appendages. The kinase knockout leads to the aberrant trafficking of several critical regulators of cilia assembly, SHH pathway, and actin dynamics. The red shading on the ciliary membrane illustrates the part that will be decapitated.
